Organism: Burkholderia ambifaria (strain MC40-6)

Sub-pathway: (S)-dihydroorotate from bicarbonate
Step 2 of 3: Aspartate carbamoyltransferase catalytic subunit, gene pyrB (BamMC406_0757), UniProt B1YU30, EC 2.1.3.2
  carbamoyl phosphate + L-aspartate = N-carbamoyl-L-aspartate + phosphate + H(+) [RHEA:20013]
  Evidence for the pathway: by sequence model

Pathway: UMP biosynthesis via de novo pathway (pyrimidine metabolism) in Burkholderia ambifaria (strain MC40-6).
